YHR214C-B (SGD:S000003534)
GO-CAM causal activity model. Organism: Saccharomyces cerevisiae S288C.

Annotated activities:
- YHR214C-B has DNA-directed DNA polymerase activity [sequence similarity: PMID 9582191]
- YHR214C-B has RNA binding [sequence similarity: PMID 9582191]
- YHR214C-B has RNA nuclease activity [sequence similarity: PMID 9582191]
- YHR214C-B has RNA-directed DNA polymerase activity [sequence similarity: PMID 9582191]
- YHR214C-B acts in retrotransposition [sequence similarity: PMID 9582191]
- YHR214C-B has peptidase activity [sequence similarity: PMID 9582191]
- YHR214C-B has zinc ion binding [automatically integrated combinatorial: PMID 30358795]
Other statements:
- YHR214C-B (located in nucleus) [direct assay: PMID 9448009]
- YHR214C-B (located in retrotransposon nucleocapsid) [sequence similarity: PMID 9582191]